LPAR1 protein (gene LPAR1, UniProt Q6GPG7, HMDBP10982, locus 9q31.3); also called SubName: cDNA FLJ51746, highly similar to Lysophosphatidic acid receptor Edg-2

Organism: Homo sapiens
General function: Involved in G-protein coupled receptor protein signaling pathway
Domains: 7tm_1 (PF00001)

Associated metabolites
LysoPA(0:0/16:0); LysoPA(0:0/18:0); LysoPA(0:0/18:1(9Z)); LysoPA(0:0/18:2(9Z,12Z)); LysoPA(16:0/0:0); LysoPA(18:0/0:0); LysoPA(18:1(9Z)/0:0); LysoPA(18:2(9Z,12Z)/0:0); LysoPA(O-18:0/0:0); LysoPA(P-16:0/0:0)

Gene Ontology
Component: cell part; membrane part; intrinsic to membrane; integral to membrane
Function: molecular transducer activity; signal transducer activity; receptor activity; transmembrane receptor activity; g-protein coupled receptor activity; bioactive lipid receptor activity; lysosphingolipid and lysophosphatidic acid receptor activity
Process: signaling; signaling pathway; cell surface receptor linked signaling pathway; g-protein coupled receptor protein signaling pathway

References
PMID 15489334